(S)-Malate
KEGG compound C00149
Also called: L-Malate; L-Apple acid; L-Malic acid; L-2-Hydroxybutanedioic acid; Malate; Malic acid

[Properties]
* Formula: C4H6O5
* Exact mass: 134.0215
* Mol weight: 134.09

[Reactions]
* (S)-Malate + NAD+ <=> Pyruvate + CO2 + NADH + H+ (R00214, EC 1.1.1.38, 1.1.1.39)
* (S)-Malate + NADP+ <=> Pyruvate + CO2 + NADPH + H+ (R00216, EC 1.1.1.40)
* (S)-Malate + NAD+ <=> Oxaloacetate + NADH + H+ (R00342, EC 1.1.1.299, 1.1.1.37)
* (S)-Malate + NADP+ <=> Oxaloacetate + NADPH + H+ (R00343, EC 1.1.1.299, 1.1.1.82)
* (S)-Malate + Oxygen <=> Oxaloacetate + Hydrogen peroxide (R00360, EC 1.1.5.4)
* (S)-Malate + Quinone <=> Oxaloacetate + Hydroquinone (R00361, EC 1.1.5.4)
* Succinyl-CoA + (S)-Malate <=> Succinate + L-Malyl-CoA (R00406, EC 2.8.3.22)
* (S)-Malate + CoA <=> Acetyl-CoA + H2O + Glyoxylate (R00472, EC 2.3.3.9)
* (S)-Malate <=> Fumarate + H2O (R01082, EC 4.2.1.2)
* ATP + (S)-Malate + CoA <=> ADP + Orthophosphate + L-Malyl-CoA (R01256, EC 6.2.1.9)
* (S)-Malate + FAD <=> Oxaloacetate + FADH2 (R01257, EC 1.1.5.4)
* (S)-Lactate + Oxaloacetate <=> (S)-Malate + Pyruvate (R01447, EC 1.1.99.7)
* 1-O-Sinapoyl-beta-D-glucose + (S)-Malate <=> D-Glucose + Sinapoyl malate (R03323, EC 2.3.1.92)
* L-Malyl-CoA + H2O <=> (S)-Malate + CoA (R10612, EC 3.1.2.30)
* (S)-Malate <=> (S)-Lactate + CO2 (R11074, EC 4.1.1.101)

[Pathways]
* Citrate cycle (TCA cycle) (map00020)
* Pyruvate metabolism (map00620)
* Glyoxylate and dicarboxylate metabolism (map00630)
* Methane metabolism (map00680)
* Carbon fixation in photosynthetic organisms (map00710)
* Carbon fixation pathways in prokaryotes (map00720)
* Biosynthesis of plant secondary metabolites (map01060)
* Biosynthesis of phenylpropanoids (map01061)
* Biosynthesis of terpenoids and steroids (map01062)
* Biosynthesis of alkaloids derived from shikimate pathway (map01063)
* Biosynthesis of alkaloids derived from ornithine, lysine and nicotinic acid (map01064)
* Biosynthesis of alkaloids derived from histidine and purine (map01065)
* Biosynthesis of alkaloids derived from terpenoid and polyketide (map01066)
* Biosynthesis of plant hormones (map01070)
* Metabolic pathways (map01100)
* Biosynthesis of secondary metabolites (map01110)
* Microbial metabolism in diverse environments (map01120)
* Carbon metabolism (map01200)
* Two-component system (map02020)
* Taste transduction (map04742)
* Glucagon signaling pathway (map04922)
* Proximal tubule bicarbonate reclamation (map04964)
* Pathways in cancer (map05200)
* Renal cell carcinoma (map05211)
* Central carbon metabolism in cancer (map05230)

[Modules]
* Citrate cycle (TCA cycle, Krebs cycle) (M00009)
* Citrate cycle, second carbon oxidation, 2-oxoglutarate => oxaloacetate (M00011)
* Glyoxylate cycle (M00012)
* CAM (Crassulacean acid metabolism), dark (M00168)
* CAM (Crassulacean acid metabolism), light (M00169)
* C4-dicarboxylic acid cycle, NAD - malic enzyme type (M00171)
* C4-dicarboxylic acid cycle, NADP - malic enzyme type (M00172)
* Reductive citrate cycle (Arnon-Buchanan cycle) (M00173)
* Formaldehyde assimilation, serine pathway (M00346)
* Ethylmalonyl pathway (M00373)
* Dicarboxylate-hydroxybutyrate cycle (M00374)
* 3-Hydroxypropionate bi-cycle (M00376)
* Incomplete reductive citrate cycle, acetyl-CoA => oxoglutarate (M00620)
* Methylaspartate cycle (M00740)
* Methylcitrate cycle (M00982)

[Classification]
* Compounds with biological roles > Organic acids > Carboxylic acids > Hydroxycarboxylic acids

[Cross-references]
* CAS: 97-67-6
* PubChem: 3449
* ChEBI: 15589 30797
* KNApSAcK: C00001192
* PDB-CCD: LMR[PDBj]
* J-GLOBAL: J74.430A
